A KEGG ortholog group

[Pathways]
Lysosome (map04142)
Antigen processing and presentation (map04612)

[Functional classification]
KEGG Orthology (KO) > Brite Hierarchies > Protein families: metabolism > Peptidases and inhibitors
Enzymes > 3. Hydrolases > 3.4  Acting on peptide bonds (peptidases) > 3.4.22  Cysteine endopeptidases > 3.4.22.34  this ortholog
Peptidases and inhibitors > Cysteine peptidases > Family C13: legumain family

This ortholog is legumain.
KEGG ortholog K01369
Symbol: LGMN
EC: 3.4.22.34

[Genes in model organisms]
Homo sapiens (human): LGMN
Mus musculus (house mouse): Lgmn
Caenorhabditis elegans (nematode): lgmn-1
Arabidopsis thaliana (thale cress): BETA-VPE, ALPHA-VPE, DELTA-VPE, GAMMA-VPE
Rattus norvegicus (rat): Lgmn
Danio rerio (zebrafish): 100005356, lgmn
Oryza sativa japonica (Japanese rice): 112936019, 4324683, 4330133, Glup3, 4339804

[References]
Chen JM et al. Cloning, isolation, and characterization of mammalian legumain, an asparaginyl endopeptidase. J Biol Chem 272:8090-8 (1997) PMID:9065484
